Ortholog: energy-converting hydrogenase B subunit F
KEGG ortholog K14115
Symbol: ehbF

Functional classification:
- KEGG Orthology (KO) > Not Included in Pathway or Brite > Unclassified: metabolism > Energy metabolism

Cross-references:
- COG: COG0651

References:
- Thauer RK et al. Methanogenic archaea: ecologically relevant differences in energy conservation. Nat Rev Microbiol 6:579-91 (2008) doi:10.1038/nrmicro1931
- Tersteegen A and Hedderich R. Methanobacterium thermoautotrophicum encodes two multisubunit membrane-bound [NiFe] hydrogenases. Transcription of the operons and sequence analysis of the deduced proteins. Eur J Biochem 264:930-43 (1999) doi:10.1046/j.1432-1327.1999.00692.x
- Anderson I et al. Genomic characterization of methanomicrobiales reveals three classes of methanogens. PLoS One 4:e5797 (2009) doi:10.1371/journal.pone.0005797
